RHEA:73095: AMP(out) + CoA(in) = AMP(in) + CoA(out)

Left side:
- AMP [adenosine 5'-monophosphate(2−)] (outside): CHEBI:456215; formula C10H12N5O7P, charge -2; SMILES Nc1ncnc2c1ncn2[C@@H]1O[C@H](COP(=O)([O-])[O-])[C@@H](O)[C@H]1O
- CoA [coenzyme A(4−)] (inside): CHEBI:57287; formula C21H32N7O16P3S, charge -4; SMILES CC(C)(COP(=O)([O-])OP(=O)([O-])OC[C@H]1O[C@@H](n2cnc3c(N)ncnc32)[C@H](O)[C@@H]1OP(=O)([O-])[O-])[C@@H](O)C(=O)NCCC(=O)NCCS
Right side:
- AMP [adenosine 5'-monophosphate(2−)] (inside): CHEBI:456215; formula C10H12N5O7P, charge -2; SMILES Nc1ncnc2c1ncn2[C@@H]1O[C@H](COP(=O)([O-])[O-])[C@@H](O)[C@H]1O
- CoA [coenzyme A(4−)] (outside): CHEBI:57287; formula C21H32N7O16P3S, charge -4; SMILES CC(C)(COP(=O)([O-])OP(=O)([O-])OC[C@H]1O[C@@H](n2cnc3c(N)ncnc32)[C@H](O)[C@@H]1OP(=O)([O-])[O-])[C@@H](O)C(=O)NCCC(=O)NCCS
Reaction SMILES (left to right): NC1=NC=NC2=C1N=CN2[C@@H]1O[C@H](COP(=O)([O-])[O-])[C@@H](O)[C@H]1O.CC(C)(COP(=O)([O-])OP(=O)([O-])OC[C@H]1O[C@@H](N2C=NC3=C2N=CN=C3N)[C@H](O)[C@@H]1OP(=O)([O-])[O-])[C@@H](O)C(=O)NCCC(=O)NCCS>>NC1=NC=NC2=C1N=CN2[C@@H]1O[C@H](COP(=O)([O-])[O-])[C@@H](O)[C@H]1O.CC(C)(COP(=O)([O-])OP(=O)([O-])OC[C@H]1O[C@@H](N2C=NC3=C2N=CN=C3N)[C@H](O)[C@@H]1OP(=O)([O-])[O-])[C@@H](O)C(=O)NCCC(=O)NCCS
Status: approved, transport across a membrane, chemically balanced.
Comment: According to PMID:22185573, it is not clear if the antiporter activity is affected by the membrane potential or by the proton electrochemical gradient.

Enzymes curated in Swiss-Prot (2 proteins, 2 organisms):
- Homo sapiens (Human): SLC25A17, Peroxisomal membrane protein PMP34 (O43808; experimental; PMID:22185573)
- Mus musculus (Mouse): Slc25a17, Peroxisomal membrane protein PMP34 (O70579; by similarity)

Literature: PMID:22185573
